MNXR200560: D-arabinose:proton symport

Reaction: PMF [side 1] + aldehydo-D-arabinose [side 1] = PMF [side 2] + aldehydo-D-arabinose [side 2]
Mass and charge balanced. Transport between compartments.
Compounds:
- PMF (MNXM01; mnx:PMF), H, charge 1, SMILES [H+]
- aldehydo-D-arabinose (MNXM1369503; chebi:46983), C5H10O5, charge 0, SMILES O=C[C@@H](O)[C@H](O)[C@H](O)CO

The same reaction in each source database:
- MetaCyc RXN0-7221 (D-arabinose:proton symport): D-arabinose [outside] + H+ [outside] <=> D-arabinose [inside] + H+ [inside]
